References for The Uroplakin 2/3 (UPK2/3) Family (TC 8.A.90)
============================================================

Chicote, J.U., R. DeSalle, J. Segarra, T.T. Sun, and A. García-España. (2017). The Tetraspanin-Associated Uroplakins Family (UPK2/3) Is Evolutionarily Related to PTPRQ, a Phosphotyrosine Phosphatase Receptor. PLoS One 12: e0170196.